Methylglyoxal degradation in Pasteurella multocida (strain Pm70)

Class: Secondary metabolite metabolism

Sub-pathway: (R)-lactate from methylglyoxal
Step 2 of 2: Hydroxyacylglutathione hydrolase, gene gloB (PM0685), UniProt Q9CMW8, EC 3.1.2.6
  an S-(2-hydroxyacyl)glutathione + H2O = a 2-hydroxy carboxylate + glutathione + H(+) [RHEA:21864]
  Cofactors: Zn(2+)
  Evidence for the pathway: by sequence model
